Pathway figure: Role of the Phactr4–PP1 complex in normal ENCCs
Paper: A firm grip does not always pay off: a new Phact(r) 4 integrin signaling. Zhiqi Sun, et al. Genes Dev. 2012 Jan 1;26(1):1-5. PMC3258960, F2
Automatic matches of the figure's words to Homo sapiens gene names (unchecked): CFL1, CFL2, PHACTR4, DSTN, ROCK1, LIMK1, ROCK2

Caption: (A) Role of the Phactr4–PP1 complex in normal ENCCs. β1 integrin signaling can activate ROCK through multiple, although not completely understood, pathways. ROCK, in turn, activates nonmuscle myosin II (NMII) and LIMK, which promotes the phosphorylation and subsequent inactivation of cofilin. Phactr4 interacts with PP1 and activates its phosphatase activity. The enhanced PP1 activity has two consequences: PP1 directly dephosphorylates and activates cofilin, and PP1 antagonizes β1 integrin signaling (and thus ROCK activation) through unknown mechanisms. The reduced ROCK activity leads to reduced activation of NMII and decreased inactivation of cofilin. The reduced NMII activity dampens the contractility of ENCCs, and the increased cofilin activity enhances directional migration of ENCCs. The increased cofilin activity also liberates G-actin, which can bind Phactr4 and may thereby regulate the functional properties of the Phactr4–PP1 complex in a putative feedback loop. (B) Misregulation of PP1 in Phactr4humdy cells. Loss of the interaction between Phactr4 and PP1 in the Phactr4humdy mutant mice leads to decreased and misregulated PP1 activity. Consequently, cofilin is not inactivated and the β1 integrin signaling pathway is not blocked, resulting in the loss of directional migration and increased cell contractility. In both panels, solid red arrows indicate direct activation between proteins; solid black arrows indicate a shift in protein activity (active/inactive cofilin, PP1, and Phactr4) or state (F-actin/G-actin); dotted red arrows indicate an unknown, multistep activation process; dotted black arrows indicate a putative feedback loop; and white protein boxes represent active proteins, while gray boxes represent inactive proteins.
